Transferred to 2.3.3.12
EC 4.1.3.11
Class: Lyases > Carbon-carbon lyases > Oxo-acid-lyases

Comment
Transferred entry: 3-propylmalate synthase. Now EC 2.3.3.12, 3-propylmalate synthase

History
EC 4.1.3.11 created 1972, deleted 2002
